Organism: Homo sapiens

Regulation collected from pathway and interaction resources:
- AR (Androgen receptor) regulates transcription of [this gene product] [HTRIdb; PMID 20610535]
- FOXP3 (Forkhead box protein P3) regulates transcription of [this gene product] [HTRIdb; PMID 20554955]
- Transcription factors without a cited paper, each regulates transcription of [this gene product]: E2F1 [PAZAR, RegNetwork, TRED, DoRothEA confidence A]

Intercellular roles and location: intracellular, receptor, transmembrane

Target: CNIH4
Identifier: Q9P003
Protein name: Protein cornichon homolog 4